DAF-mediated immunopathology
Complement Decay-Accelerating Factor is a modulator of influenza A virus lung immunopathology. Nuno Brito Santos, et al. PLoS Pathog. 2021 Jul;17(7):e1009381. PMC8248730, F11

At steady state, DAF accelerates the decay of C3 convertases, inhibiting the formation of C3a and C3b and subsequent complement activation. Upon IAV infection, the cell will produce viral proteins, and in particular HA (in blue) and NA (in orange). NA is a potent sialidase that will remove the sialic acid content of DAF both in the cytoplasm and at the surface. This processing of DAF by NA may lead to DAF loss/alteration of function. Desialylation of DAF would then impair the inhibition of C3 convertases leading to overactivation of the complement pathway. In parallel, the presence of HA at the cell surface may exacerbate complement activation that could then not be controlled by a desialylated DAF. The activation of complement pathway via HA, combined with the lack of inhibition due to NA sialidase activity would induce complement overactivation, leading to C3a release. Moreover, the presence of HA at the cell membrane and recognition of desialylated surface proteins by PRR would induce an exacerbated immune response (red asterisks). Consequently, an excess of innate immune cell recruitment and inflammation would promote tissue damage and ultimately immunopathology, worsening disease outcome. (Black arrows indicate confirmed events whereas grey arrows indicate speculative events needing further validation. Red arrows indicate events that will worsen disease outcome).

Automatic matches of the figure's words to Homo sapiens gene names (unchecked): C3, ERVK-2, ERVK-3, CD55, GPR162
